Reaction: hydrogencarbonate (MNXM1094693) [side 1] + S-glutathionyl-ethacrynic-acid (MNXM162248) [side 1] + (R)-noradrenaline (MNXM31869) [side 2] = hydrogencarbonate (MNXM1094693) [side 2] + S-glutathionyl-ethacrynic-acid (MNXM162248) [side 2] + (R)-noradrenaline (MNXM31869) [side 1]
Mass and charge balanced. Transport between compartments.
Compounds:
- hydrogencarbonate (MNXM1094693; chebi:17544), CHO3, charge -1, SMILES [H]OC(=O)[O-]
- S-glutathionyl-ethacrynic-acid (MNXM162248; biggM:HC02201), C23H27Cl2N3O9S, charge 0, SMILES C=C(CC)C(=O)C1=C(Cl)C(Cl)=C(OCC(=O)SC[C@H](NC(=O)CC[C@H](N)C(=O)O)C(=O)NCC(=O)O)C=C1
- (R)-noradrenaline (MNXM31869; chebi:72587), C8H12NO3, charge 1, SMILES [NH3+]C[C@H](O)C1=CC=C(O)C(O)=C1

The same reaction in each source database:
- BiGG: Bicarbonate [cytosol] + Norepinephrine [extracellular] + S-glutathionyl-ethacrynic-acid [cytosol] = Bicarbonate [extracellular] + Norepinephrine [cytosol] + S-glutathionyl-ethacrynic-acid [extracellular]

Names: Resistance-Nodulation-Cell Division (RND)
EC numbers: 2.A.60.1.14
Source identifiers: BiGG r2487
MetaNetX MNXR106302
